MNXR113746: S-adenosyl-L-methionine:premithramycin-A3' C-methyltransferase

Reaction: S-adenosyl-L-homocysteine (MNXM1102167) = S-adenosyl-L-methionine (MNXM1363767)
Not balanced or not checked.
Compounds:
- S-adenosyl-L-homocysteine (MNXM1102167; chebi:57856), C14H20N6O5S, charge 0, SMILES NC1=NC=NC2=C1N=CN2[C@@H]1O[C@H](CSCC[C@H]([NH3+])C(=O)[O-])[C@@H](O)[C@H]1O
- S-adenosyl-L-methionine (MNXM1363767; chebi:59789), C15H23N6O5S, charge 1, SMILES C[S+](CC[C@H]([NH3+])C(=O)[O-])C[C@H]1O[C@@H](N2C=NC3=C2N=CN=C3N)[C@H](O)[C@@H]1O
EC numbers: 2.1.1.-

The same reaction in each source database:
- KEGG R10404: S-Adenosyl-L-methionine <=> S-Adenosyl-L-homocysteine
- ModelSEED rxn04551 (S-adenosyl-L-methionine:premithramycin-A3' C-methyltransferase; R06719; premithramycin A3 methyltransferase): S-Adenosyl-L-methionine = S-Adenosyl-homocysteine + H+
